iAF1260: Cofactor and Prosthetic Group Biosynthesis
Organism: Escherichia coli str. K-12 substr. MG1655
162 reactions and 139 genes.

1. Acyl-carrier protein synthase, EC 2.7.8.7
   Apoprotein + CoA => Acyl carrier protein + H+ + Adenosine 3',5'-bisphosphate  (cytosol)
   Genes: acpT [b3475] or acpS [b2563]
   MetaNetX MNXR95403

2. 4-amino-4-deoxychorismate synthase, EC 2.6.1.85
   Chorismate + L-Glutamine => 4-amino-4-deoxychorismate + L-Glutamate  (cytosol)
   Genes: pabA [b3360] and pabB [b1812]
   Rhea 11672, 11675; KEGG R01716; MetaNetX MNXR95440

3. 4-aminobenzoate synthase, EC 4.1.3.38
   4-amino-4-deoxychorismate => 4-Aminobenzoate + H+ + Pyruvate  (cytosol)
   Genes: pabC [b1096]
   Rhea 16201, 16203; KEGG R05553; MetaNetX MNXR95436

4. Dihydropteroate synthase, EC 2.5.1.15
   4-Aminobenzoate + 6-hydroxymethyl-dihydropterin pyrophosphate => Dihydropteroate + Diphosphate  (cytosol)
   Genes: folP [b3177]
   Rhea 19950, 19949; KEGG R03067; MetaNetX MNXR140085

5. Dihydrofolate synthase, EC 6.3.2.12, 6.3.2.17
   ATP + Dihydropteroate + L-Glutamate => ADP + 7,8-Dihydrofolate + H+ + Phosphate  (cytosol)
   Genes: folC [b2315]
   Rhea 23585, 23587; KEGG R02237; MetaNetX MNXR140043

6. Dihydrofolate reductase, EC 1.5.1.3
   7,8-Dihydrofolate + H+ + NADPH <=> NADP+ + 5,6,7,8-Tetrahydrofolate  (cytosol)
   Genes: folA [b0048] or folM [b1606]
   Rhea 15010, 15009; KEGG R00939; MetaNetX MNXR97401

7. 1-deoxy-D-xylulose 5-phosphate synthase, EC 2.2.1.7
   Glyceraldehyde 3-phosphate + H+ + Pyruvate => CO2 + 1-deoxy-D-xylulose 5-phosphate  (cytosol)
   Genes: dxs [b0420]
   Rhea 12605, 12607; KEGG R05636; MetaNetX MNXR97831

8. 1-deoxy-D-xylulose reductoisomerase, EC 1.1.1.267
   1-deoxy-D-xylulose 5-phosphate + H+ + NADPH => 2-C-methyl-D-erythritol 4-phosphate + NADP+  (cytosol)
   Genes: dxr [b0173]
   Rhea 13720, 13717; KEGG R05688; MetaNetX MNXR97830

9. 2-C-methyl-D-erythritol 4-phosphate cytidylyltransferase, EC 2.7.7.60
   2-C-methyl-D-erythritol 4-phosphate + CTP + H+ => 4-(cytidine 5'-diphospho)-2-C-methyl-D-erythritol + Diphosphate  (cytosol)
   Genes: ispD [b2747]
   Rhea 13430, 13429; KEGG R05633; MetaNetX MNXR96807

10. 4-(cytidine 5'-diphospho)-2-C-methyl-D-erythritol kinase, EC 2.7.1.148
   4-(cytidine 5'-diphospho)-2-C-methyl-D-erythritol + ATP => 2-phospho-4-(cytidine 5'-diphospho)-2-C-methyl-D-erythritol + ADP + H+  (cytosol)
   Genes: ispE [b1208]
   Rhea 18437, 18440; KEGG R05634; MetaNetX MNXR96558

11. 2-C-methyl-D-erythritol 2,4-cyclodiphosphate synthase, EC 4.6.1.12
   2-phospho-4-(cytidine 5'-diphospho)-2-C-methyl-D-erythritol => 2-C-methyl-D-erythritol 2,4-cyclodiphosphate + CMP  (cytosol)
   Genes: ispF [b2746]
   Rhea 23864, 23867; KEGG R05637; MetaNetX MNXR101424

12. 2C-methyl-D-erythritol 2,4 cyclodiphosphate dehydratase
   2-C-methyl-D-erythritol 2,4-cyclodiphosphate + NADH => 1-hydroxy-2-methyl-2-(E)-butenyl 4-diphosphate + H2O + NAD+  (cytosol)
   Genes: ispG [b2515]
   MetaNetX MNXR101448

13. 1-hydroxy-2-methyl-2-(E)-butenyl 4-diphosphate reductase (dmpp), EC 1.17.1.2
   1-hydroxy-2-methyl-2-(E)-butenyl 4-diphosphate + H+ + NADH => Dimethylallyl diphosphate + H2O + NAD+  (cytosol)
   Genes: ispH [b0029]
   MetaNetX MNXR97524

14. Dimethylallyltranstransferase, EC 2.5.1.1
   Dimethylallyl diphosphate + Isopentenyl diphosphate => Geranyl diphosphate + Diphosphate  (cytosol)
   Genes: ispA [b0421]
   Rhea 22410, 22409; KEGG R01658; MetaNetX MNXR97512

15. Geranyltranstransferase, EC 2.5.1.10
   Geranyl diphosphate + Isopentenyl diphosphate => Farnesyl diphosphate + Diphosphate  (cytosol)
   Genes: ispA [b0421]
   Rhea 19361, 19364; KEGG R02003; MetaNetX MNXR99634

16. Heme O synthase, EC 2.5.1.-
   Farnesyl diphosphate + H2O + Protoheme => Heme O + Diphosphate  (cytosol)
   Genes: cyoE [b0428]
   Rhea 28073, 28070; KEGG R07411; MetaNetX MNXR100596

17. Octaprenyl pyrophosphate synthase, EC 2.5.1.90
   Farnesyl diphosphate + 5 Isopentenyl diphosphate => All-trans-Octaprenyl diphosphate + 5 Diphosphate  (cytosol)
   Genes: ispB [b3187]
   Rhea 27801, 27799; KEGG R09248; MetaNetX MNXR102153

18. 1,4-dihydroxy-2-naphthoate octaprenyltransferase, EC 2.5.1.74
   1,4-Dihydroxy-2-naphthoate + H+ + All-trans-Octaprenyl diphosphate => 2-Demethylmenaquinol 8 + CO2 + Diphosphate  (cytosol)
   Genes: menA [b3930]
   Rhea 30101, 30100; MetaNetX MNXR97408

19. S-adenosylmethione:2-demthylmenaquinole methyltransferase (menaquinone 8), EC 2.1.1.163
   2-Demethylmenaquinol 8 + S-Adenosyl-L-methionine => S-Adenosyl-L-homocysteine + H+ + Menaquinol 8  (cytosol)
   Genes: ubiE [b3833]
   Rhea 30064, 30063; MetaNetX MNXR95819

20. Hydroxybenzoate octaprenyltransferase, EC 2.5.1.39
   4-Hydroxybenzoate + All-trans-Octaprenyl diphosphate => 3-Octaprenyl-4-hydroxybenzoate + Diphosphate  (cytosol)
   Genes: ubiA [b4040]
   Rhea 27783, 27785; KEGG R05615; MetaNetX MNXR100566

21. Octaprenyl-hydroxybenzoate decarboxylase, EC 4.1.1.98
   3-Octaprenyl-4-hydroxybenzoate + H+ => 2-Octaprenylphenol + CO2  (cytosol)
   Genes: ubiD [b3843] or ubiX [b2311]
   Rhea 27778, 27780; KEGG R04986; MetaNetX MNXR102201

22. 2-Octaprenylphenol hydroxylase
   2-Octaprenylphenol + 0.5 O2 => 2-Octaprenyl-6-hydroxyphenol  (cytosol)
   Genes: ubiB [b3835]
   MetaNetX MNXR102203

23. 2-octaprenyl-6-hydroxyphenol methylase, EC 2.1.1.222
   2-Octaprenyl-6-hydroxyphenol + S-Adenosyl-L-methionine => 2-Octaprenyl-6-methoxyphenol + S-Adenosyl-L-homocysteine + H+  (cytosol)
   Genes: ubiG [b2232]
   Rhea 27772, 27773; KEGG R04988; MetaNetX MNXR102170

24. 2-octaprenyl-6-methoxyphenol hydroxylase
   2-Octaprenyl-6-methoxyphenol + 0.5 O2 => 2-Octaprenyl-6-methoxy-1,4-benzoquinol  (cytosol)
   Genes: ubiH [b2907]
   MetaNetX MNXR138671

25. 2-Octaprenyl-6-methoxy-benzoquinol methylase, EC 2.1.1.201
   2-Octaprenyl-6-methoxy-1,4-benzoquinol + S-Adenosyl-L-methionine => 2-Octaprenyl-3-methyl-6-methoxy- 1,4-benzoquinol + S-Adenosyl-L-homocysteine + H+  (cytosol)
   Genes: ubiE [b3833]
   Rhea 27774, 27777; MetaNetX MNXR115030

26. 2-Octaprenyl-3-methyl-6-methoxy-1,4-benzoquinol hydroxylase
   2-Octaprenyl-3-methyl-6-methoxy- 1,4-benzoquinol + 0.5 O2 => 2-Octaprenyl-3-methyl-5-hydroxy-6-methoxy-1,4-benzoquinol  (cytosol)
   Genes: ubiF [b0662]
   MetaNetX MNXR138669

27. 3-Dimethylubiquinonol 3-methyltransferase, EC 2.1.1.64
   2-Octaprenyl-3-methyl-5-hydroxy-6-methoxy-1,4-benzoquinol + S-Adenosyl-L-methionine => S-Adenosyl-L-homocysteine + H+ + Ubiquinol-8  (cytosol)
   Genes: ubiG [b2232]
   Rhea 28682, 28680; MetaNetX MNXR97527

28. 2-Octaprenyl-3-methyl-6-methoxy-1,4-benzoquinol hydroxylase (anaerobic)
   2-Octaprenyl-3-methyl-6-methoxy- 1,4-benzoquinol + 2 ATP + 3 H2O + NAD+ => 2-Octaprenyl-3-methyl-5-hydroxy-6-methoxy-1,4-benzoquinol + 2 ADP + 3 H+ + NADH + 2 Phosphate  (cytosol)
   MetaNetX MNXR138670

29. 2-octaprenyl-6-methoxyphenol hydroxylase (anaerobic)
   2-Octaprenyl-6-methoxyphenol + 2 ATP + 3 H2O + NAD+ => 2-Octaprenyl-6-methoxy-1,4-benzoquinol + 2 ADP + 3 H+ + NADH + 2 Phosphate  (cytosol)
   MetaNetX MNXR138672

30. 2-Octaprenylphenol hydroxylase (anaerobic)
   2-Octaprenylphenol + 2 ATP + 3 H2O + NAD+ => 2-Octaprenyl-6-hydroxyphenol + 2 ADP + 3 H+ + NADH + 2 Phosphate  (cytosol)
   MetaNetX MNXR102204

31. Undecaprenyl diphosphate synthase, EC 2.5.1.31
   Farnesyl diphosphate + 8 Isopentenyl diphosphate => 8 Diphosphate + Undecaprenyl diphosphate  (cytosol)
   Genes: ispU [b0174]
   MetaNetX MNXR105043

32. Isopentenyl-diphosphate D-isomerase, EC 5.3.3.2
   Isopentenyl diphosphate <=> Dimethylallyl diphosphate  (cytosol)
   Genes: idi [b2889]
   Rhea 23286, 23287; KEGG R01123; MetaNetX MNXR100796

33. 1-hydroxy-2-methyl-2-(E)-butenyl 4-diphosphate reductase (ipdp), EC 1.17.1.2
   1-hydroxy-2-methyl-2-(E)-butenyl 4-diphosphate + H+ + NADH => H2O + Isopentenyl diphosphate + NAD+  (cytosol)
   Genes: ispH [b0029]
   MetaNetX MNXR100874

34. Pyridoxine 5'-phosphate synthase
   1-deoxy-D-xylulose 5-phosphate + NAD+ + O-Phospho-4-hydroxy-L-threonine => CO2 + 2 H2O + H+ + NADH + Pyridoxine 5'-phosphate + Phosphate  (cytosol)
   Genes: pdxJ [b2564] and pdxA [b0052]
   MetaNetX MNXR102439

35. Pyridoxine 5'-phosphate oxidase (anaerboic
   NAD+ + Pyridoxine 5'-phosphate => H+ + NADH + Pyridoxal 5'-phosphate  (cytosol)
   MetaNetX MNXR102437

36. D-alanine transaminase
   D-Alanine + Pyridoxal 5'-phosphate => Pyridoxamine 5'-phosphate + Pyruvate  (cytosol)
   Genes: glyA [b2551] or ltaE [b0870]
   Rhea 28565, 28562; KEGG R01147; MetaNetX MNXR95697

37. Hypothetical enyme, EC 3.1.3.74
   H2O + Pyridoxamine 5'-phosphate => Phosphate + Pyridoxamine  (cytosol)
   Rhea 25135, 25138; KEGG R02494; MetaNetX MNXR100763

38. Pyridoxamine kinase, EC 2.7.1.35
   ATP + Pyridoxamine => ADP + H+ + Pyridoxamine 5'-phosphate  (cytosol)
   Genes: pdxK [b2418]
   Rhea 25104, 25106; KEGG R02493; MetaNetX MNXR103357

39. Pyridoxamine 5'-phosphate oxidase, EC 1.4.3.5
   H2O + O2 + Pyridoxamine 5'-phosphate => Hydrogen peroxide + Ammonium + Pyridoxal 5'-phosphate  (cytosol)
   Genes: pdxH [b1638]
   Rhea 15818, 15819; KEGG R00277; MetaNetX MNXR103355

40. Alanine transaminase
   L-Alanine + Pyridoxal 5'-phosphate => Pyridoxamine 5'-phosphate + Pyruvate  (cytosol)
   Genes: ltaE [b0870] or glyA [b2551]
   Rhea 30025, 30026; MetaNetX MNXR95699

41. Pyridoxal 5-phosphate phosphatase, EC 3.1.3.74
   H2O + Pyridoxal 5'-phosphate => Phosphate + Pyridoxal  (cytosol)
   Rhea 20536, 20535; KEGG R00173; MetaNetX MNXR103368

42. Pyridoxal kinase, EC 2.7.1.35
   ATP + Pyridoxal => ADP + H+ + Pyridoxal 5'-phosphate  (cytosol)
   Genes: pdxY [b1636] or pdxK [b2418]
   Rhea 10225, 10227; KEGG R00174; MetaNetX MNXR103361

43. Pyridoxine 5'-phosphate oxidase, EC 1.4.3.5
   O2 + Pyridoxine 5'-phosphate => Hydrogen peroxide + Pyridoxal 5'-phosphate  (cytosol)
   Genes: pdxH [b1638]
   Rhea 15151, 15149; KEGG R00278; MetaNetX MNXR102438

44. Pyridoxine 5-phosphate phosphatase, EC 3.1.3.74
   H2O + Pyridoxine 5'-phosphate => Phosphate + Pyridoxine  (cytosol)
   Rhea 25114, 25113; KEGG R01911; MetaNetX MNXR102440

45. Pyridoxine kinase, EC 2.7.1.35
   ATP + Pyridoxine => ADP + H+ + Pyridoxine 5'-phosphate  (cytosol)
   Genes: pdxK [b2418]
   Rhea 25111, 25110; KEGG R01909; MetaNetX MNXR103362

46. Thiazole phosphate synthesis
   ATP + L-Cysteine + 1-deoxy-D-xylulose 5-phosphate + L-Tyrosine => 4-Hydroxy-benzyl alcohol + 4-Methyl-5-(2-phosphoethyl)-thiazole + L-Alanine + AMP + CO2 + H2O + H+ + Diphosphate  (cytosol)
   Genes: iscS [b2530] and thiF [b3992] and thiS [b4407] and thiI [b0423] and (thiG [b3991] and thiH [b3990])
   MetaNetX MNXR104858

47. Thiamine-phosphate diphosphorylase, EC 2.5.1.3
   2-Methyl-4-amino-5-hydroxymethylpyrimidine diphosphate + 4-Methyl-5-(2-phosphoethyl)-thiazole + H+ => Diphosphate + Thiamin monophosphate  (cytosol)
   Genes: thiE [b3993]
   Rhea 22328, 22329; KEGG R03223; MetaNetX MNXR104908

48. Thiamine-phosphate kinase, EC 2.7.4.16
   ATP + Thiamin monophosphate => ADP + Thiamine diphosphate  (cytosol)
   Genes: thiL [b0417]
   Rhea 15913, 15916; KEGG R00617; MetaNetX MNXR104907

49. 2-oxoglutarate decarboxylase, EC 4.1.1.71
   2-Oxoglutarate + H+ + Thiamine diphosphate => CO2 + Succinate semialdehyde-thiamin diphosphate anion  (cytosol)
   Genes: menD [b2264]
   MetaNetX MNXR102244

50. 2-succinyl-6-hydroxy-2,4-cyclohexadiene 1-carboxylate synthase
   Isochorismate + Succinate semialdehyde-thiamin diphosphate anion => 2-Succinyl-6-hydroxy-2,4-cyclohexadiene-1-carboxylate + Pyruvate + Thiamine diphosphate  (cytosol)
   Genes: menD [b2264]
   MetaNetX MNXR134497

51. O-succinylbenzoate-CoA synthase, EC 4.2.1.113
   2-Succinyl-6-hydroxy-2,4-cyclohexadiene-1-carboxylate => H2O + O-Succinylbenzoate  (cytosol)
   Genes: menC [b2261]
   Rhea 10196, 10199; KEGG R04031; MetaNetX MNXR108605

52. O-succinylbenzoate-CoA ligase, EC 6.2.1.26
   ATP + CoA + O-Succinylbenzoate => AMP + Diphosphate + O-Succinylbenzoyl-CoA  (cytosol)
   Genes: menE [b2260]
   Rhea 17012, 17011; KEGG R04030; MetaNetX MNXR104612

53. Naphthoate synthase, EC 4.1.3.36
   O-Succinylbenzoyl-CoA => CoA + 1,4-Dihydroxy-2-naphthoate  (cytosol)
   Genes: menB [b2262]
   Rhea 15526, 15528; KEGG R04150; MetaNetX MNXR102012

54. Thiamin pyrophosphatase, EC 3.6.1.-, 3.6.1.15
   H2O + Thiamine diphosphate => H+ + Phosphate + Thiamin monophosphate  (cytosol)
   Genes: nudJ [b1134]
   Rhea 27998, 28000; KEGG R00615; MetaNetX MNXR104756

55. 8-amino-7-oxononanoate synthase, EC 2.3.1.47
   L-Alanine + H+ + Pimeloyl-CoA <=> 8-Amino-7-oxononanoate + CO2 + CoA  (cytosol)
   Genes: bioF [b0776]
   Rhea 20713, 20715; KEGG R03210; MetaNetX MNXR95854

56. Adenosylmethionine-8-amino-7-oxononanoate transaminase, EC 2.6.1.62
   8-Amino-7-oxononanoate + S-Adenosyl-L-methionine <=> S-Adenosyl-4-methylthio-2-oxobutanoate + 7,8-Diaminononanoate  (cytosol)
   Genes: bioA [b0774]
   Rhea 16863, 16861; KEGG R03231; MetaNetX MNXR95806

57. Dethiobiotin synthase, EC 6.3.3.3
   ATP + CO2 + 7,8-Diaminononanoate => ADP + Dethiobiotin + 3 H+ + Phosphate  (cytosol)
   Genes: bioD [b0778]
   Rhea 15807, 15808; KEGG R03182; MetaNetX MNXR97180

58. Biotin synthase, EC 2.8.1.6
   S-Adenosyl-L-methionine + Dethiobiotin + Sulfur => Biotin + 5'-Deoxyadenosine + H+ + L-Methionine  (cytosol)
   Genes: bioB [b0775]
   MetaNetX MNXR138149

59. 5'-deoxyadenosine nuclosidase
   5'-Deoxyadenosine + H2O => 5'-deoxyribose + Adenine  (cytosol)
   Genes: mtn [b0159]
   Rhea 29862, 29860; MetaNetX MNXR95069

60. Gamma-glutamylcysteine synthetase, EC 6.3.2.2
   ATP + L-Cysteine + L-Glutamate => ADP + Gamma-L-Glutamyl-L-cysteine + H+ + Phosphate  (cytosol)
   Genes: gshA [b2688]
   Rhea 13285, 13287; KEGG R00894; MetaNetX MNXR100074

61. Glutathione synthetase, EC 6.3.2.3
   ATP + Gamma-L-Glutamyl-L-cysteine + Glycine => ADP + Reduced glutathione + H+ + Phosphate  (cytosol)
   Genes: gshB [b2947]
   Rhea 13558, 13557; KEGG R00497; MetaNetX MNXR100450

62. Formaldehyde glutathione ligase (spontaneous), EC 4.4.1.22
   Formaldehyde + Reduced glutathione <=> Hydroxymethylglutathione  (cytosol)
   Genes: none (spontaneous)
   Rhea 22488, 22490; KEGG R06982; MetaNetX MNXR99239

63. Formaldehyde dehydrogenase, EC 1.1.1.284
   Hydroxymethylglutathione + NAD+ <=> S-Formylglutathione + H+ + NADH  (cytosol)
   Genes: frmA [b0356]
   Rhea 19985, 19987; KEGG R06983; MetaNetX MNXR99237

64. S-Formylglutathione hydralase, EC 3.1.2.12
   S-Formylglutathione + H2O => Formate + Reduced glutathione + H+  (cytosol)
   Genes: yeiG [b2154] or frmB [b0355]
   Rhea 14963, 14964; KEGG R00527; MetaNetX MNXR104357

65. Glutathione oxidoreductase, EC 1.8.1.7
   Oxidized glutathione + H+ + NADPH <=> 2 Reduced glutathione + NADP+  (cytosol)
   Genes: gor [b3500]
   Rhea 11740, 11743; KEGG R00115; MetaNetX MNXR100098

66. Glutamyl-tRNA synthetase, EC 6.1.1.17, 6.1.1.24
   ATP + L-Glutamate + TRNA (Glu) => AMP + L-Glutamyl-tRNA(Glu) + Diphosphate  (cytosol)
   Genes: gltX [b2400]
   KEGG R05578; MetaNetX MNXR100295

67. Glutamyl-tRNA reductase, EC 1.2.1.70
   L-Glutamyl-tRNA(Glu) + H+ + NADPH => L-Glutamate 1-semialdehyde + NADP+ + TRNA (Glu)  (cytosol)
   Genes: hemA [b1210]
   KEGG R04109; MetaNetX MNXR100294

68. Glutamate-1-semialdehyde aminotransferase, EC 5.4.3.8
   L-Glutamate 1-semialdehyde <=> 5-Amino-4-oxopentanoate  (cytosol)
   Genes: hemL [b0154]
   Rhea 14265, 14267; KEGG R02272; MetaNetX MNXR99850

69. Porphobilinogen synthase, EC 4.2.1.24
   2 5-Amino-4-oxopentanoate => 2 H2O + H+ + Porphobilinogen  (cytosol)
   Genes: hemB [b0369]
   Rhea 24064, 24066; KEGG R00036; MetaNetX MNXR103095

70. Hydroxymethylbilane synthase, EC 2.5.1.61, 4.3.1.8
   H2O + 4 Porphobilinogen => Hydroxymethylbilane + 4 Ammonium  (cytosol)
   Genes: hemC [b3805]
   Rhea 13187, 13186; KEGG R00084; MetaNetX MNXR100658

71. Uroporphyrinogen-III synthase, EC 4.2.1.75
   Hydroxymethylbilane => H2O + Uroporphyrinogen III  (cytosol)
   Genes: hemD [b3804]
   Rhea 18966, 18968; KEGG R03165; MetaNetX MNXR105139

72. Uroporphyrinogen decarboxylase (uroporphyrinogen III), EC 4.1.1.37
   4 H+ + Uroporphyrinogen III => 4 CO2 + Coproporphyrinogen III  (cytosol)
   Genes: hemE [b3997]
   Rhea 19868, 19865; KEGG R03197; MetaNetX MNXR105140

73. Coproporphyrinogen oxidase (O2 required), EC 1.3.3.3
   Coproporphyrinogen III + 2 H+ + O2 => 2 CO2 + 2 H2O + Protoporphyrinogen IX  (cytosol)
   Genes: hemF [b2436]
   Rhea 18257, 18258; KEGG R03220; MetaNetX MNXR96880

74. Protoporphyrinogen oxidase (aerobic), EC 1.3.3.4
   1.5 O2 + Protoporphyrinogen IX => 3 H2O + Protoporphyrin  (cytosol)
   Genes: hemG [b3850]
   MetaNetX MNXR103128

75. Ferrochelatase, EC 4.99.1.1
   Fe2+ + Protoporphyrin => 2 H+ + Protoheme  (cytosol)
   Genes: hemH [b0475]
   Rhea 22585, 22586; KEGG R00310; MetaNetX MNXR99471

76. Protoporphyrinogen oxidase (anaerobic), EC 1.3.3.4
   3 Fumarate + Protoporphyrinogen IX => Protoporphyrin + 3 Succinate  (cytosol)
   Genes: hemG [b3850]
   MetaNetX MNXR103130

77. Oxygen Independent coproporphyrinogen-III oxidase, EC 1.3.98.3, 1.3.99.22
   2 S-Adenosyl-L-methionine + Coproporphyrinogen III => 2 CO2 + 2 5'-Deoxyadenosine + 2 L-Methionine + Protoporphyrinogen IX  (cytosol)
   Genes: hemN [b3867]
   Rhea 15425, 15427; KEGG R06895; MetaNetX MNXR96881

78. Uroporphyrinogen methyltransferase, EC 2.1.1.107
   2 S-Adenosyl-L-methionine + Uroporphyrinogen III => 2 S-Adenosyl-L-homocysteine + Dihydrosirohydrochlorin + H+  (cytosol)
   Genes: cysG [b3368] or hemX [b3803]
   Rhea 32462, 32461; KEGG R03194; MetaNetX MNXR105137

79. Sirohydrochlorin dehydrogenase (NAD), EC 1.3.1.76
   Dihydrosirohydrochlorin + NAD+ => H+ + NADH + Sirohydrochlorin  (cytosol)
   Genes: cysG [b3368]
   Rhea 15613, 15614; KEGG R03947; MetaNetX MNXR104373

80. Sirohydrochlorin ferrochelatase, EC 4.99.1.4
   Fe2+ + Sirohydrochlorin => 3 H+ + Siroheme  (cytosol)
   Genes: cysG [b3368]
   Rhea 24360, 24361; KEGG R02864; MetaNetX MNXR104375

81. O-Phospho-4-hydroxy-L-threonine:2-oxoglutarate aminotransferase, EC 2.6.1.52
   L-Glutamate + 2-Oxo-3-hydroxy-4-phosphobutanoate <=> 2-Oxoglutarate + O-Phospho-4-hydroxy-L-threonine  (cytosol)
   Genes: serC [b0907]
   Rhea 16576, 16575; KEGG R05085; MetaNetX MNXR102169

82. 4-Hydroxy-L-threonine synthase, EC 4.2.3.1
   H2O + O-Phospho-4-hydroxy-L-threonine => 4-Hydroxy-L-threonine + Phosphate  (cytosol)
   Genes: thrC [b0004]
   Rhea 30659, 30662; KEGG R05086; MetaNetX MNXR95024

83. 4-amino-2-methyl-5-phosphomethylpyrimidine synthetase
   5-amino-1-(5-phospho-D-ribosyl)imidazole + H2O + NAD+ => 4-Amino-2-methyl-5-phosphomethylpyrimidine + 2 Formate + 3 H+ + NADH  (cytosol)
   Genes: thiC [b3994]
   MetaNetX MNXR142626

84. Phosphomethylpyrimidine kinase, EC 2.7.4.7
   4-Amino-2-methyl-5-phosphomethylpyrimidine + ATP => 2-Methyl-4-amino-5-hydroxymethylpyrimidine diphosphate + ADP  (cytosol)
   Genes: thiD [b2103]
   MetaNetX MNXR143305

85. 2-Methyl-4-amino-5-hydroxymethylpyrimidine diphosphatase
   2-Methyl-4-amino-5-hydroxymethylpyrimidine diphosphate + H2O => 4-Amino-2-methyl-5-phosphomethylpyrimidine + H+ + Phosphate  (cytosol)
   Genes: nudJ [b1134] or cof [b0446]
   MetaNetX MNXR142616

86. Aspartate 1-decarboxylase, EC 4.1.1.15, 4.1.1.11
   L-Aspartate + H+ => Beta-Alanine + CO2  (cytosol)
   Genes: panD [b0131]
   Rhea 19500, 19499; KEGG R00489; MetaNetX MNXR96077

87. Pantothenate synthase, EC 6.3.2.1
   Beta-Alanine + ATP + (R)-Pantoate => AMP + H+ + (R)-Pantothenate + Diphosphate  (cytosol)
   Genes: panC [b0133]
   Rhea 10914, 10913; KEGG R02473; MetaNetX MNXR102345

88. Pantothenate kinase, EC 2.7.1.33
   ATP + (R)-Pantothenate => D-4'-Phosphopantothenate + ADP + H+  (cytosol)
   Genes: coaA [b3974]
   Rhea 16376, 16375; KEGG R03018; MetaNetX MNXR103050

89. Phosphopantothenate-cysteine ligase, EC 6.3.2.5
   D-4'-Phosphopantothenate + CTP + L-Cysteine => N-((R)-4-Phosphopantothenoyl)-L-cysteine + CMP + H+ + Diphosphate  (cytosol)
   Genes: dfp [b3639]
   Rhea 19399, 19400; KEGG R04231; MetaNetX MNXR103119

90. Phosphopantothenoylcysteine decarboxylase, EC 4.1.1.36
   N-((R)-4-Phosphopantothenoyl)-L-cysteine + H+ => CO2 + Pantetheine 4'-phosphate  (cytosol)
   Genes: dfp [b3639]
   Rhea 16793, 16796; KEGG R03269; MetaNetX MNXR103098

91. Pantetheine-phosphate adenylyltransferase, EC 2.7.7.3
   ATP + H+ + Pantetheine 4'-phosphate => Dephospho-CoA + Diphosphate  (cytosol)
   Genes: coaD [b3634]
   Rhea 19803, 19802; KEGG R03035; MetaNetX MNXR95892

92. Dephospho-CoA kinase, EC 2.7.1.24
   ATP + Dephospho-CoA => ADP + CoA + H+  (cytosol)
   Genes: coaE [b0103]
   Rhea 18248, 18245; KEGG R00130; MetaNetX MNXR97762

93. Triphosphoribosyl-dephospho-CoA synthase, EC 2.4.2.52
   ATP + Dephospho-CoA => 2'-(5''-triphosphoribosyl)-3'-dephospho-CoA + Adenine  (cytosol)
   Genes: citG [b0613]
   Rhea 15119, 15117; KEGG R09675; MetaNetX MNXR104920

94. L-aspartate oxidase
   L-Aspartate + Ubiquinone-8 => H+ + Iminoaspartate + Ubiquinol-8  (cytosol)
   Genes: nadB [b2574]
   Rhea 28685, 28686; MetaNetX MNXR96091

95. Quinolinate synthase, EC 2.5.1.72
   Dihydroxyacetone phosphate + Iminoaspartate => 2 H2O + Phosphate + Quinolinate  (cytosol)
   Genes: nadA [b0750]
   Rhea 25889, 25891; KEGG R04292; MetaNetX MNXR103400

96. Nicotinate-nucleotide diphosphorylase (carboxylating), EC 2.4.2.19
   2 H+ + 5-Phospho-alpha-D-ribose 1-diphosphate + Quinolinate => CO2 + Nicotinate D-ribonucleotide + Diphosphate  (cytosol)
   Genes: nadC [b0109]
   Rhea 12735, 12733; KEGG R03348; MetaNetX MNXR101980

97. Nicotinate-nucleotide dimethylbenzimidazole phosphoribosyltransferase, EC 2.4.2.21
   5,6-Dimethylbenzimidazole + Nicotinate D-ribonucleotide => N1-(5-Phospho-alpha-D-ribosyl)-5,6-dimethylbenzimidazole + H+ + Nicotinate  (cytosol)
   Genes: cobT [b1991]
   Rhea 11196, 11197; KEGG R04148; MetaNetX MNXR101979

98. Alpha-ribazole 5-phosphate phosphatase, EC 3.1.3.73
   N1-(5-Phospho-alpha-D-ribosyl)-5,6-dimethylbenzimidazole + H2O => Phosphate + N1-(alpha-D-ribosyl)-5,6-dimethylbenzimidazole  (cytosol)
   Genes: cobC [b0638]
   Rhea 24457, 24456; KEGG R04594; MetaNetX MNXR104116

99. Adenosylcobalamin 5'-phosphate synthase, EC 2.7.8.26
   Adenosine-GDP-cobinamide + N1-(alpha-D-ribosyl)-5,6-dimethylbenzimidazole => Adenosylcobalamin + GMP + H+  (cytosol)
   Genes: cobS [b1992]
   KEGG R05223; MetaNetX MNXR95469

100. Cob(I)alamin adenosyltransferase, EC 2.5.1.17
   ATP + Cob(I)alamin + H+ <=> Adenosylcobalamin + Inorganic triphosphate  (cytosol)
   Genes: btuR [b1270]
   KEGG R01492; MetaNetX MNXR96476

101. Cobinamide adenyltransferase, EC 2.5.1.17
   ATP + Cobinamide + H+ <=> Adenosyl cobinamide + Inorganic triphosphate  (cytosol)
   Genes: btuR [b1270]
   MetaNetX MNXR96465

102. Adenosyl cobinamide kinase, EC 2.7.1.156
   Adenosyl cobinamide + ATP => Adenosyl cobinamide phosphate + ADP + H+  (cytosol)
   Genes: cobU [b1993]
   KEGG R05221; MetaNetX MNXR95465

103. Adenosyl cobinamide phosphate guanyltransferase, EC 2.7.7.62
   Adenosyl cobinamide phosphate + GTP + H+ => Adenosine-GDP-cobinamide + Diphosphate  (cytosol)
   Genes: cobU [b1993]
   Rhea 22712, 22715; KEGG R05222; MetaNetX MNXR95216

104. Nicotinic acid mononucleotide pyrophosphorylase, EC 6.3.4.21
   ATP + H2O + Nicotinate + 5-Phospho-alpha-D-ribose 1-diphosphate => ADP + Nicotinate D-ribonucleotide + Phosphate + Diphosphate  (cytosol)
   Genes: pncB [b0931]
   Rhea 36164, 36163; KEGG R01724; MetaNetX MNXR101909

105. L-aspartate oxidase
   L-Aspartate + Menaquinone 8 => H+ + Iminoaspartate + Menaquinol 8  (cytosol)
   Genes: nadB [b2574]
   Rhea 29192, 29193; MetaNetX MNXR96092

106. L-aspartate oxidase, EC 1.5.99
   L-Aspartate + Fumarate => H+ + Iminoaspartate + Succinate  (cytosol)
   Genes: nadB [b2574]
   Rhea 30043, 30045; MetaNetX MNXR96093

107. L-aspartate oxidase, EC 1.4.3.16
   L-Aspartate + O2 => Hydrogen peroxide + H+ + Iminoaspartate  (cytosol)
   Genes: nadB [b2574]
   Rhea 25879, 25878; KEGG R00481; MetaNetX MNXR96094

108. Biotin sulfoxide reductase
   D-biotin d-sulfoxide + H+ + NADH => Biotin + H2O + NAD+  (cytosol)
   Genes: bisC [b3551]
   Rhea 30534, 30532; MetaNetX MNXR96325

109. Biotin sulfoxide reductase, EC 1.-.-.-
   D-biotin d-sulfoxide + H+ + NADPH => Biotin + H2O + NADP+  (cytosol)
   Genes: bisC [b3551]
   Rhea 30538, 30537; KEGG R10127; MetaNetX MNXR96326

110. Chorismate pyruvate lyase, EC 4.1.3.40
   Chorismate => 4-Hydroxybenzoate + Pyruvate  (cytosol)
   Genes: ubiC [b4039]
   Rhea 16508, 16505; KEGG R01302; MetaNetX MNXR96711

111. 3,4-Dihydroxy-2-butanone-4-phosphate synthase, EC 4.1.99.12
   D-Ribulose 5-phosphate => 3,4-dihydroxy-2-butanone 4-phosphate + Formate + H+  (cytosol)
   Genes: ribB [b3041]
   KEGG R07281; MetaNetX MNXR97178

112. Riboflavin synthase, EC 2.5.1.9, 2.5.1.78
   4-(1-D-Ribitylamino)-5-aminouracil + 3,4-dihydroxy-2-butanone 4-phosphate => 6,7-Dimethyl-8-(1-D-ribityl)lumazine + 2 H2O + Phosphate  (cytosol)
   Genes: ribC [b1662]
   KEGG R04457; MetaNetX MNXR97501

113. Riboflavin synthase, EC 2.5.1.9
   2 6,7-Dimethyl-8-(1-D-ribityl)lumazine => 4-(1-D-Ribitylamino)-5-aminouracil + Riboflavin  (cytosol)
   Genes: ribE [b0415]
   Rhea 20773, 20774; KEGG R00066; MetaNetX MNXR103430

114. Flavin reductase, EC 1.5.1.41, 1.5.1.30
   H+ + NADPH + Riboflavin => NADP+ + Reduced riboflavin  (cytosol)
   Genes: (cysI [b2763] and cysJ [b2764]) or fre [b3844]
   Rhea 19378, 19379; KEGG R05707; MetaNetX MNXR99601

115. Flavin reductase (NAD), EC 1.5.1.41, 1.5.1.36
   H+ + NADH + Riboflavin => NAD+ + Reduced riboflavin  (cytosol)
   Genes: fre [b3844]
   Rhea 31458, 31457; KEGG R09750; MetaNetX MNXR99602

116. Riboflavin kinase, EC 2.7.1.26
   ATP + Riboflavin => ADP + FMN + H+  (cytosol)
   Genes: ribF [b0025]
   Rhea 14360, 14359; KEGG R00549; MetaNetX MNXR103429

117. FMN adenylyltransferase, EC 2.7.7.2
   ATP + FMN + H+ => FAD + Diphosphate  (cytosol)
   Genes: ribF [b0025]
   Rhea 17239, 17240; KEGG R00161; MetaNetX MNXR95501

118. FMN reductase, EC 1.5.1.41, 1.5.1.42, 1.5.1.36, 1.5.1.39, 1.5.1.-
   FMN + H+ + NADH => Reduced FMN + NAD+  (cytosol)
   Genes: fre [b3844] or ssuE [b0937]
   Rhea 21620, 21622; KEGG R05705; MetaNetX MNXR99607

119. FMN reductase, EC 1.5.1.38, 1.5.1.39, 1.5.1.-
   FMN + H+ + NADPH => Reduced FMN + NADP+  (cytosol)
   Genes: ssuE [b0937] or (cysJ [b2764] and cysI [b2763]) or fre [b3844]
   Rhea 21625, 50759; KEGG R05706; MetaNetX MNXR99597

120. 2,3-dihydroxybenzoylserine hydrolase
   2,3-dihydroxybenzoylserine + H2O => 2,3-Dihydroxybenzoate + L-Serine  (cytosol)
   MetaNetX MNXR97370

121. 2,3-dihydro-2,3-dihydroxybenzoate dehydrogenase, EC 1.3.1.28
   2,3-Dihydro-2,3-dihydroxybenzoate + NAD+ <=> 2,3-Dihydroxybenzoate + H+ + NADH  (cytosol)
   Genes: entA [b0596]
   Rhea 23826, 23827; KEGG R01505; MetaNetX MNXR97368

122. 2,3-dihydroxybenzoate adenylate synthase, EC 2.7.7.58
   2,3-Dihydroxybenzoate + ATP + H+ => (2,3-Dihydroxybenzoyl)adenylate + Diphosphate  (cytosol)
   Genes: entE [b0594]
   Rhea 20231, 20229; KEGG R01504; MetaNetX MNXR97369

123. Enterochelin synthase
   3 (2,3-Dihydroxybenzoyl)adenylate + 3 L-seryl-AMP => 6 AMP + Enterochelin + 9 H+  (cytosol)
   Genes: entD [b0583]
   Rhea 28566, 28569; MetaNetX MNXR97933

124. (L-seryl)adenylate synthase
   ATP + H+ + L-Serine <=> Diphosphate + L-seryl-AMP  (cytosol)
   Genes: entF [b0586]
   Rhea 28571, 28573; MetaNetX MNXR104332

125. 1-Deoxy-D-xylulose kinase, EC 2.7.1
   ATP + 1-deoxy-D-xylulose => ADP + 1-deoxy-D-xylulose 5-phosphate + H+  (cytosol)
   Genes: xylB [b3564]
   Rhea 27991, 27990; MetaNetX MNXR97832

126. Erythrose 4-phosphate dehydrogenase, EC 1.2.1.72
   D-Erythrose 4-phosphate + H2O + NAD+ <=> 4-Phospho-D-erythronate + 2 H+ + NADH  (cytosol)
   Genes: epd [b2927]
   Rhea 12058, 12057; KEGG R01825; MetaNetX MNXR97842

127. Erythronate 4-phosphate (4per) dehydrogenase, EC 1.1.1.290
   4-Phospho-D-erythronate + NAD+ <=> H+ + NADH + 2-Oxo-3-hydroxy-4-phosphobutanoate  (cytosol)
   Genes: pdxB [b2320]
   Rhea 18831, 18830; KEGG R04210; MetaNetX MNXR102495

128. FAD reductase, EC 1.5.1.37, 1.5.1.36, 1.5.1.45
   FAD + H+ + NADH => FADH2 + NAD+  (cytosol)
   Genes: fre [b3844]
   Rhea 30150, 30149; KEGG R09748; MetaNetX MNXR99215

129. FAD reductase, EC 1.5.1.45, 1.5.1.30
   FAD + H+ + NADPH => FADH2 + NADP+  (cytosol)
   Genes: cysI [b2763] and cysJ [b2764]
   Rhea 30154, 30151; KEGG R09520; MetaNetX MNXR99216

130. Fe(III) reduction
   FADH2 + 2 Iron (Fe3+) => FAD + 2 Fe2+ + 2 H+  (cytosol)
   Genes: fre [b3844]
   Rhea 30155, 30157; MetaNetX MNXR99524

131. GDP diphosphokinase, EC 2.7.6.5
   ATP + GDP => AMP + H+ + Guanosine 3',5'-bis(diphosphate)  (cytosol)
   Genes: relA [b2784] or spoT [b3650]
   Rhea 28098, 28101; MetaNetX MNXR100088

132. Guanosine-3',5'-bis(diphosphate) 3'-diphosphatase, EC 3.1.7.2
   H2O + Guanosine 3',5'-bis(diphosphate) => GDP + Diphosphate  (cytosol)
   Genes: spoT [b3650]
   Rhea 14254, 14255; KEGG R00336; MetaNetX MNXR103109

133. Glutathione hydralase (periplasmic), EC 3.4.19.13
   Reduced glutathione + H2O => Cys Gly + L-Glutamate  (periplasm)
   Genes: ggt [b3447]
   Rhea 28809, 28808; KEGG R00494; MetaNetX MNXR100136

134. GTP cyclohydrolase I, EC 3.5.4.16
   GTP + H2O => 2-Amino-4-hydroxy-6-(erythro-1,2,3-trihydroxypropyl)dihydropteridine triphosphate + Formate + H+  (cytosol)
   Genes: folE [b2153]
   Rhea 17476, 17473; KEGG R00424; MetaNetX MNXR100453

135. Dihydroneopterin triphosphate pyrophosphatase, EC 3.6.1.67
   2-Amino-4-hydroxy-6-(erythro-1,2,3-trihydroxypropyl)dihydropteridine triphosphate + H2O => Dihydroneopterin monophosphate + H+ + Diphosphate  (cytosol)
   Genes: nudB [b1865] or mutT [b0099]
   Rhea 25302, 25305; KEGG R04638; MetaNetX MNXR97680

136. Dihydroneopterin monophosphate dephosphorylase, EC 3.6.1.-
   Dihydroneopterin monophosphate + H2O => Dihydroneopterin + Phosphate  (cytosol)
   Rhea 25308, 25309; KEGG R04621; MetaNetX MNXR126238

137. Dihydroneopterin aldolase reversible, EC 4.1.2.25
   Dihydroneopterin => 6-hydroxymethyl dihydropterin + Glycolaldehyde  (cytosol)
   Genes: folB [b3058]
   Rhea 10541, 10540; KEGG R03504; MetaNetX MNXR125603

138. 6-hydroxymethyl-dihydropterin pyrophosphokinase, EC 2.7.6.3
   6-hydroxymethyl dihydropterin + ATP => 6-hydroxymethyl-dihydropterin pyrophosphate + AMP + H+  (cytosol)
   Genes: folK [b0142]
   Rhea 11413, 11412; KEGG R03503; MetaNetX MNXR100694

139. Dihydroneopterin triphosphate 2'-epimerase, EC 5.1.99.
   2-Amino-4-hydroxy-6-(erythro-1,2,3-trihydroxypropyl)dihydropteridine triphosphate <=> Dihydromonapterin-triphosphate  (cytosol)
   Genes: folX [b2303]
   MetaNetX MNXR142300

140. GTP cyclohydrolase II (25drapp), EC 3.5.4.25
   GTP + 3 H2O => 2,5-Diamino-6-(ribosylamino)-4-(3H)-pyrimidinone 5'-phosphate + Formate + 2 H+ + Diphosphate  (cytosol)
   Genes: ribA [b1277]
   Rhea 23707, 23705; KEGG R00425; MetaNetX MNXR100455

141. Diaminohydroxyphosphoribosylaminopryrimidine deaminase (25drapp), EC 3.5.4.26
   2,5-Diamino-6-(ribosylamino)-4-(3H)-pyrimidinone 5'-phosphate + H2O + H+ => 5-Amino-6-(5'-phosphoribosylamino)uracil + Ammonium  (cytosol)
   Genes: ribD [b0414]
   Rhea 21871, 21869; KEGG R03459; MetaNetX MNXR97435

142. 5-amino-6-(5-phosphoribosylamino)uracil reductase, EC 1.1.1.193
   5-Amino-6-(5'-phosphoribosylamino)uracil + H+ + NADPH => 5-Amino-6-(5'-phosphoribitylamino)uracil + NADP+  (cytosol)
   Genes: ribD [b0414]
   Rhea 17848, 17846; KEGG R03458; MetaNetX MNXR95898

143. Pyrimidine phosphatase, EC 3.1.3.104, 3.1.3.-
   5-Amino-6-(5'-phosphoribitylamino)uracil + H2O => 4-(1-D-Ribitylamino)-5-aminouracil + Phosphate  (cytosol)
   Rhea 25197, 25200; KEGG R07280; MetaNetX MNXR96145

144. GTP diphosphokinase, EC 2.7.6.5
   ATP + GTP => AMP + Guanosine 3'-diphosphate 5'-triphosphate + H+  (cytosol)
   Genes: relA [b2784]
   Rhea 22091, 22089; KEGG R00429; MetaNetX MNXR100457

145. Guanosine-5'-triphosphate,3'-diphosphate diphosphatase, EC 3.6.1.40, 3.6.1.11
   Guanosine 3'-diphosphate 5'-triphosphate + H2O => H+ + Phosphate + Guanosine 3',5'-bis(diphosphate)  (cytosol)
   Genes: gpp [b3779]
   Rhea 13074, 13073; KEGG R03409; MetaNetX MNXR100099

146. Hydroxyethylthiazole kinase, EC 2.7.1.50
   4-Methyl-5-(2-hydroxyethyl)-thiazole + ATP => 4-Methyl-5-(2-phosphoethyl)-thiazole + ADP + H+  (cytosol)
   Genes: thiM [b2104]
   Rhea 24213, 24215; KEGG R04448; MetaNetX MNXR100611

147. Isochorismate synthase, EC 5.4.4.2
   Chorismate <=> Isochorismate  (cytosol)
   Genes: menF [b2265]
   Rhea 18986, 18985; KEGG R01717; MetaNetX MNXR100784

148. Isochorismatase, EC 3.3.2.1
   H2O + Isochorismate => 2,3-Dihydro-2,3-dihydroxybenzoate + Pyruvate  (cytosol)
   Genes: entB [b0595]
   Rhea 11112, 11115; KEGG R03037; MetaNetX MNXR100785

149. Isochorismate synthase, EC 5.4.4.2
   Chorismate => Isochorismate  (cytosol)
   Genes: entC [b0593]
   Rhea 18986, 18985; KEGG R01717; MetaNetX MNXR100784

150. Hydroxymethylpyrimidine kinase (ATP), EC 2.7.1.49
   4-Amino-5-hydroxymethyl-2-methylpyrimidine + ATP => 4-Amino-2-methyl-5-phosphomethylpyrimidine + ADP + H+  (cytosol)
   Genes: pdxK [b2418] or thiD [b2103]
   MetaNetX MNXR143164

151. 3-methyl-2-oxobutanoate hydroxymethyltransferase, EC 2.1.2.11
   3-Methyl-2-oxobutanoate + H2O + 5,10-Methylenetetrahydrofolate => 2-Dehydropantoate + 5,6,7,8-Tetrahydrofolate  (cytosol)
   Genes: panB [b0134]
   Rhea 11824, 11827; KEGG R01226; MetaNetX MNXR101702

152. 2-dehydropantoate 2-reductase, EC 1.1.1.169
   2-Dehydropantoate + H+ + NADPH => NADP+ + (R)-Pantoate  (cytosol)
   Genes: ilvC [b3774] or panE [b0425]
   Rhea 16233, 16234; KEGG R02472; MetaNetX MNXR97779

153. NAD diphosphatase, EC 3.6.1.22, 3.6.1.9
   H2O + NAD+ => AMP + 2 H+ + NMN  (cytosol)
   Genes: ligA [b2411] or nudC [b3996]
   Rhea 11802, 11800; KEGG R00103; MetaNetX MNXR101861

154. Nicotinamide-nucleotide adenylyltransferase, EC 2.7.7.18, 2.7.7.1
   ATP + H+ + NMN => NAD+ + Diphosphate  (cytosol)
   Genes: nadD [b0639] or nadR [b4390]
   Rhea 21361, 21362; KEGG R00137; MetaNetX MNXR95841

155. Nicotinamide-nucleotide amidase, EC 3.5.1.42
   H2O + NMN => Ammonium + Nicotinate D-ribonucleotide  (cytosol)
   Rhea 12402, 12400; KEGG R02322; MetaNetX MNXR101969

156. NMN nucleosidase, EC 3.2.2.14
   H2O + NMN => H+ + Nicotinamide + Alpha-D-Ribose 5-phosphate  (cytosol)
   MetaNetX MNXR101971

157. Nicotinamidase, EC 3.5.1.19
   H2O + Nicotinamide => Nicotinate + Ammonium  (cytosol)
   Genes: pncA [b1768]
   Rhea 14545, 14547; KEGG R01268; MetaNetX MNXR101977

158. NAD kinase, EC 2.7.1.23
   ATP + NAD+ => ADP + H+ + NADP+  (cytosol)
   Genes: nadK [b2615]
   Rhea 18631, 18632; KEGG R00104; MetaNetX MNXR101882

159. NAD nucleosidase, EC 3.5.1.-, 3.2.2.5, 3.2.2.6
   H2O + NAD+ => ADPribose + H+ + Nicotinamide  (cytosol)
   Rhea 16304, 16302; KEGG R00102; MetaNetX MNXR101888

160. NADP phosphatase, EC 3.1.3.2, 3.1.3.-, 3.1.3.1
   H2O + NADP+ => NAD+ + Phosphate  (cytosol)
   Rhea 28050, 28052; KEGG R00118; MetaNetX MNXR101798

161. NAD synthase (nh3), EC 6.3.5.1, 6.3.1.5
   ATP + Deamino-NAD+ + Ammonium => AMP + H+ + NAD+ + Diphosphate  (cytosol)
   Genes: nadE [b1740]
   Rhea 21188, 21190; KEGG R00189; MetaNetX MNXR101897

162. Thiamine kinase, EC 2.7.1.89
   ATP + Thiamin => ADP + H+ + Thiamin monophosphate  (cytosol)
   Genes: thiK [b1106]
   MetaNetX MNXR138875

Genes: thrC, mtn, cobU, acpT, acpS, pabC, pabA, pabB, cobS, glyA, ltaE, bioA, ubiE, thiC, bioF, panD, ribD, nadB, bisC, bioB, nudJ, cof, ispE, btuR, ubiC, hemF, hemN, ribB, bioD, ispA, ispH, ubiG, entA, entE, folA, folM, folC, menA, folB, nudB, mutT, folP, coaE, ilvC, panE, folX, dxr, dxs, xylB, epd, entD, fre, cysI, cysJ, frmA, hemH, hemL, ribF, ssuE, relA, spoT, gshA, hemA, gltX, gor, ggt, gshB, folE, ribA, gpp, ubiA, cyoE, thiM, menF, entC, entB, hemC, pdxK, thiD, folK, idi, ispG, ispF, ispD, nadD, nadR, pncA, cobT, nadC, menB, menD, panC, ispB, serC, ubiF, panB, pdxH, pdxJ, pdxA, ubiH, ubiD, ubiX, ubiB, pdxB, coaA, hemB, dfp, hemG, ligA, nudC, coaD, cobC, pdxY, nadA, entF, ribC, ribE, nadK, yeiG, frmB, cysG, iscS, thiF, thiS, thiI, thiG, thiH, menE, menC, nadE, thiK, thiL, thiE, citG, pncB, hemE, ispU, hemX, hemD